Reaction: NAD+ + R-(+)-trans-Bicyclo[2.2.1]heptanol <-> NADH + H+ + Bicyclo[2.2.1]heptanone (SABIO-RK)

Drosophila lebanonensis: alcohol dehydrogenase (EC 1.1.1.1).
  NAD+ + R-(+)-trans-Bicyclo[2.2.1]heptanol => Bicyclo[2.2.1]heptanone + H+ + NADH; recombinant; pH 9.5, 23.5 °C; Km(R-(+)-trans-Bicyclo[2.2.1]heptanol) 0.0015 M, concentration(R-(+)-trans-Bicyclo[2.2.1]heptanol) 5e-05 to 0.1 M, concentration(NAD+) 0.0005 M, kcat 6.4 s^-1, kcat/Km(R-(+)-trans-Bicyclo[2.2.1]heptanol) 4300 M^-1 s^-1